Curated chemical-gene interactions, Comparative Toxicogenomics Database
Organism: organism not stated

Effects on cell and tissue processes:
- the compound inhibits the reaction [AGT protein results in increased vasoconstriction], in Kidney, Blood Vessels (PMID 12021577)

Compound: 1-aminobenzotriazole (MeSH C033020)
